Reaction: H2O + Biapenem <-> Substituted beta-amino acid (SABIO-RK)
MetaNetX Reaction: MNXR132754

Aeromonas hydrophila: beta-lactamase (EC 3.5.2.6), cphA (P26918). Source: A metallo-beta-lactamase enzyme in action: crystal structures of the monozinc carbapenemase CphA and its complex with biapenem (PMID 15588826).
  Biapenem + H2O => Substituted beta-amino acid
  Biapenem + H2O => Substituted beta-amino acid; pH 6.5, 30 °C; kcat 300 s^-1, Km(Biapenem) 0.000166 M
Aeromonas sobria: beta-lactamase (EC 3.5.2.6). Source: Biochemical characterization of the carbapenem-hydrolyzing beta-lactamase AsbM1 from Aeromonas sobria AER 14M: a member of a novel subgroup of metallo-beta-lactamases (PMID 8998985).
  H2O + Biapenem => Substituted beta-amino acid; pH 7.2, 25 °C; kcat 1.5 s^-1, Km(Biapenem) 0.00016 M, kcat/Km(Biapenem) 9400 M^-1 s^-1
Fluoribacter gormanii: beta-lactamase (EC 3.5.2.6), blaFEZ-1 (Q9K578). Source: Probing the specificity of the subclass B3 FEZ-1 metallo-beta-lactamase by site-directed mutagenesis (PMID 15159411).
  Biapenem + H2O => Substituted beta-amino acid; cofactor Zn2+
  values for wildtype B3 FEZ-1, pH 6.0, 30.0 °C: kcat/Km(Biapenem) 7e+04 M^-1 s^-1
  values for mutant S221A, pH 6.0, 30.0 °C: kcat/Km(Biapenem) 5000 M^-1 s^-1
  values for mutant N225A, pH 6.0, 30.0 °C: kcat/Km(Biapenem) 4000 M^-1 s^-1
Stenotrophomonas maltophilia: beta-lactamase (EC 3.5.2.6).
  Biapenem + H2O => Substituted beta-amino acid; rate law Michaelis-Menten; recombinant; pH 7, 25 °C; concentration(Biapenem) 3.2e-06 to 0.00032 M, kcat/Km(Biapenem) 4.2e+06 M^-1 s^-1, Km(Biapenem) 3.2e-05 ± 1e-06 M, kcat 134 ± 4 s^-1
  H2O + Biapenem => Substituted beta-amino acid; rate law Michaelis-Menten; recombinant; pH 7, 25 °C; Km(Biapenem) 7.5e-05 ± 1.1e-05 M, concentration(Biapenem) 7.5e-06 to 0.00075 M, kcat 64 ± 4 s^-1, kcat/Km(Biapenem) 8.5e+05 M^-1 s^-1
Stenotrophomonas maltophilia: beta-lactamase (EC 3.5.2.6), P52700. Source: Probing substrate binding to metallo-beta-lactamase L1 from Stenotrophomonas maltophilia by using site-directed mutagenesis (PMID 11876827).
  Biapenem + H2O => Substituted beta-amino acid; rate law Michaelis-Menten; recombinant; pH 7, 25 °C; Km(Biapenem) 3.2e-05 ± 1e-06 M, concentration(Biapenem) 3.2e-06 to 0.00032 M, kcat 134 ± 4 s^-1, kcat/Km(Biapenem) 4.2e+06 M^-1 s^-1
  H2O + Biapenem => Substituted beta-amino acid
  Biapenem + H2O => Substituted beta-amino acid
Stenotrophomonas maltophilia: beta-lactamase (EC 3.5.2.6), P52700. Source: Metal binding Asp-120 in metallo-beta-lactamase L1 from Stenotrophomonas maltophilia plays a crucial role in catalysis (PMID 14573595).
  H2O + Biapenem => Substituted beta-amino acid
  values for wildtype L1, pH 7.0, 25.0 °C: Km(Biapenem) 3.2e-05 M, kcat(Biapenem) 134 s^-1, kcat/Km(Biapenem) 4.2e+06 M^-1 s^-1
  values for mutant D120C, pH 7.0, 25.0 °C: Km(Biapenem) 4.5e-05 M, kcat(Biapenem) 0.3 s^-1, kcat/Km(Biapenem) 6700 M^-1 s^-1
  values for mutant D120N, pH 7.0, 25.0 °C: Km(Biapenem) 0.000128 M, kcat(Biapenem) 3.6 s^-1, kcat/Km(Biapenem) 2.8e+04 M^-1 s^-1
  values for mutant D120S, pH 7.0, 25.0 °C: Km(Biapenem) 8.1e-05 M, kcat(Biapenem) 0.5 s^-1, kcat/Km(Biapenem) 6200 M^-1 s^-1